Organism: Caulobacter vibrioides (strain ATCC 19089 / CIP 103742 / CB 15) (Caulobacter crescentus)

Sub-pathway: L-leucine from 3-methyl-2-oxobutanoate
Step 1 of 4: 2-isopropylmalate synthase, gene leuA (CC_1541), UniProt Q9A823, EC 2.3.3.13
  3-methyl-2-oxobutanoate + acetyl-CoA + H2O = (2S)-2-isopropylmalate + CoA + H(+) [RHEA:21524]
  Cofactors: Mn(2+)
  Location: Cytoplasm
  Function: Catalyzes the condensation of the acetyl group of acetyl-CoA with 3-methyl-2-oxobutanoate (2-ketoisovalerate) to form 3-carboxy-3-hydroxy-4-methylpentanoate (2-isopropylmalate).
  Evidence for the pathway: by sequence model
Step 2 of 4: 3-isopropylmalate dehydratase large subunit, gene leuC (CC_0196), UniProt Q9ABN0, EC 4.2.1.33
  (2R,3S)-3-isopropylmalate = (2S)-2-isopropylmalate [RHEA:32287]
  Cofactors: [4Fe-4S] cluster
  Function: Catalyzes the isomerization between 2-isopropylmalate and 3-isopropylmalate, via the formation of 2-isopropylmaleate.
  Evidence for the pathway: by sequence model
Step 2 of 4: 3-isopropylmalate dehydratase small subunit, gene leuD (CC_0195), UniProt Q9ABN1, EC 4.2.1.33
  (2R,3S)-3-isopropylmalate = (2S)-2-isopropylmalate [RHEA:32287]
  Evidence for the pathway: by sequence model
Step 3 of 4: 3-isopropylmalate dehydrogenase, gene leuB (CC_0193), UniProt Q9ABN3, EC 1.1.1.85
  (2R,3S)-3-isopropylmalate + NAD(+) = 4-methyl-2-oxopentanoate + CO2 + NADH [RHEA:32271]
  Cofactors: Mg(2+), Mn(2+)
  Location: Cytoplasm
  Evidence for the pathway: by sequence model

Pathway: L-leucine biosynthesis (amino-acid biosynthesis) in Caulobacter vibrioides (strain ATCC 19089 / CIP 103742 / CB 15) (Caulobacter crescentus).
